MNXR102004: Nitric Oxide reductase (cytochrome b) periplasmic

Reaction: 2 nitric oxide (MNXM1107902) [side 1] + Menaquinol 8 (MNXM1368769) [side 2] = MK-8 (MNXM1370053) [side 2] + nitrous oxide (MNXM738430) [side 1] + H2O (WATER) [side 1]
Mass and charge balanced. Transport between compartments.
Compounds:
- nitric oxide (MNXM1107902; chebi:16480), NO, charge 0, SMILES [N]=O
- Menaquinol 8 (MNXM1368769; biggM:mql8), C51H74O2, charge 0, SMILES CC(C)=CCCC(C)=CCCC(C)=CCCC(C)=CCCC(C)=CCCC(C)=CCCC(C)=CCCC(C)=CCC1=C(O)C2=C(C=CC=C2)C(O)=C1C
- MK-8 (MNXM1370053; chebi:205208), C51H72O2, charge 0, SMILES CC(C)=CCCC(C)=CCCC(C)=CCCC(C)=CCCC(C)=CCCC(C)=CCCC(C)=CCCC(C)=CCC1=C(C)C(=O)C2=C(C=CC=C2)C1=O
- nitrous oxide (MNXM738430; chebi:17045), N2O, charge 0, SMILES N#[N+][O-]
- H2O (WATER; mnx:WATER), H2O, charge 0, SMILES [H]O[H]

The same reaction in each source database:
- BiGG NORZpp (Nitric Oxide reductase (cytochrome b) periplasmic): Menaquinone 8 [cytosol] + H2O H2O [periplasm] + Nitrous oxide [periplasm] = Menaquinol 8 [cytosol] + 2 Nitric oxide [periplasm]
